Pyridoxine 5'-phosphate biosynthesis in Desulforapulum autotrophicum (strain ATCC 43914 / DSM 3382 / VKM B-1955 / HRM2) (Desulfobacterium autotrophicum)

Class: Cofactor biosynthesis

Sub-pathway: pyridoxine 5'-phosphate from D-erythrose 4-phosphate
Step 4 of 5: 4-hydroxythreonine-4-phosphate dehydrogenase, gene pdxA (HRM2_18550), UniProt C0QBU5, EC 1.1.1.262
  4-(phosphooxy)-L-threonine + NAD(+) = 3-amino-2-oxopropyl phosphate + CO2 + NADH [RHEA:32275]
  Cofactors: Zn(2+), Mg(2+), Co(2+)
  Location: Cytoplasm
  Function: Catalyzes the NAD(P)-dependent oxidation of 4-(phosphooxy)-L-threonine (HTP) into 2-amino-3-oxo-4-(phosphooxy)butyric acid which spontaneously decarboxylates to form 3-amino-2-oxopropyl phosphate (AHAP).
  Evidence for the pathway: by sequence model
Step 5 of 5: Pyridoxine 5'-phosphate synthase, gene pdxJ (HRM2_35800), UniProt C0Q9S7, EC 2.6.99.2
  3-amino-2-oxopropyl phosphate + 1-deoxy-D-xylulose 5-phosphate = pyridoxine 5'-phosphate + phosphate + 2 H2O + H(+) [RHEA:15265]
  Location: Cytoplasm
  Evidence for the pathway: by sequence model
